Organism: Homo sapiens

Ligands in cell-cell communication lists:
1. BMP3 (Bone morphogenetic protein 3): listed by OmniPath ligrecextra; inhibition
2. CHRD (Chordin): listed by OmniPath ligrecextra; inhibition
3. GREM1 (Gremlin-1): listed by OmniPath ligrecextra; inhibition
4. GREM2 (Gremlin-2): listed by OmniPath ligrecextra; inhibition
5. LEFTY1 (Left-right determination factor 1): listed by OmniPath ligrecextra; inhibition
6. LEFTY2 (Left-right determination factor 2): listed by OmniPath ligrecextra; inhibition
7. NBL1 (Neuroblastoma suppressor of tumorigenicity 1): listed by OmniPath ligrecextra; inhibition
8. NOG (Noggin): listed by OmniPath ligrecextra; inhibition

Receptor: BMP15
Protein name: Bone morphogenetic protein 15